Organism: Homo sapiens
Source: HGNC, functional category of intercellular communication
Parent category: transporter

Members (14):
1. AQP1, AQP10, AQP11, AQP12A, AQP12B, AQP2, AQP3, AQP4, AQP5, AQP6, AQP7, AQP8, AQP9, MIP

Category: aquaporin